Kdm5c (MGI:MGI:99781)
GO-CAM causal activity model. Organism: Mus musculus.

Annotated activities:
- Kdm5c has RNA polymerase II-specific DNA-binding transcription factor binding [GO_REF:0000008]
- Kdm5c has histone H3K4 demethylase activity [PMID 23246292]
- Kdm5c has identical protein binding [GO_REF:0000008]
- Kdm5c acts causally upstream of or within negative regulation of transcription by RNA polymerase II [GO_REF:0000008]
Other statements:
- Kdm5c (located in cytoplasm) [GO_REF:0000008]
- Kdm5c (located in nucleus) [PMID 23246292]